Chlorzoxazone Drug Metabolism Action Pathway (PW144482)

Organism: Homo sapiens
Category: Drug Action

Compounds and other labels in the diagram:
Chlorzoxazone